# ERCC4
Organism: Homo sapiens
Identifier: Q92889
Protein name: DNA repair endonuclease XPF

Regulation collected from pathway and interaction resources:
- SLX4 (Structure-specific endonuclease subunit SLX4) activates ERCC4 [BioGRID, HINT, HPRD, IntAct, Lit-BM-17, SIGNOR, SPIKE; PMID 19595722, 19595721, 19596235, 19596236, 23994477, 24012755, 25538220, 26453996, 33961781, 21240275, 22902628, 23093618, 24726326, 20658648]
- XPA (DNA repair protein complementing XP-A cells) activates ERCC4 [HINT, SPIKE, Wang; PMID 33961781, 9013642, 17948053]
- GTF2H1 (General transcription factor IIH subunit 1) activates ERCC4 [HPRD, Wang; PMID 11259578]
- Signalling regulators without a cited paper, each activates ERCC4: DDB2, ERCC2, ERCC3, ERCC5, GTF2H2, GTF2H3, GTF2H4, TERF2 [Wang]
- AR (Androgen receptor) regulates transcription of ERCC4 [HTRIdb; PMID 20610535]
- E2F4 (Transcription factor E2F4) regulates transcription of ERCC4 [HTRIdb; PMID 17531812]
- FOS (Protein c-Fos) induces transcription of ERCC4 [ExTRI, PAZAR, TRRUST, DoRothEA confidence A; PMID 20976523]
- FOSB+JUN complex induces transcription of ERCC4 [ExTRI, TRRUST; PMID 20976523]
- FOSB+JUNB complex induces transcription of ERCC4 [ExTRI, TRRUST; PMID 20976523]
- FOSB+JUND complex induces transcription of ERCC4 [ExTRI, TRRUST; PMID 20976523]
- FOSL1+JUN complex induces transcription of ERCC4 [ExTRI, TRRUST; PMID 20976523]
- FOSL1+JUNB complex induces transcription of ERCC4 [ExTRI, TRRUST; PMID 20976523]
- FOSL1+JUND complex induces transcription of ERCC4 [ExTRI, TRRUST; PMID 20976523]
- FOSL2+JUN complex induces transcription of ERCC4 [ExTRI, TRRUST; PMID 20976523]
- FOSL2+JUNB complex induces transcription of ERCC4 [ExTRI, TRRUST; PMID 20976523]
- FOSL2+JUND complex induces transcription of ERCC4 [ExTRI, TRRUST; PMID 20976523]
- FOS+JUN complex induces transcription of ERCC4 [ExTRI, TRRUST; PMID 20976523]
- FOS+JUNB complex induces transcription of ERCC4 [ExTRI, TRRUST; PMID 20976523]
- FOS+JUND complex induces transcription of ERCC4 [ExTRI, TRRUST; PMID 20976523]
- JUN complex induces transcription of ERCC4 [ExTRI, TRRUST; PMID 20976523]
- JUNB complex induces transcription of ERCC4 [ExTRI, TRRUST; PMID 20976523]
- JUNB+JUND complex induces transcription of ERCC4 [ExTRI, TRRUST; PMID 20976523]
- JUND complex induces transcription of ERCC4 [ExTRI, TRRUST; PMID 20976523]
- JUN+JUNB complex induces transcription of ERCC4 [ExTRI, TRRUST; PMID 20976523]
- JUN+JUND complex induces transcription of ERCC4 [ExTRI, TRRUST; PMID 20976523]
- hsa-miR-192-5p targets the mRNA of ERCC4 [miRTarBase; PMID 21672525]
- Binding partners, no direction known: ERCC1 [BioGRID, DIP, HINT, HPRD, IntAct, Lit-BM-17, SPIKE, Wang; PMID 10413517, 11160918, 16076955, 19940136, 24412486, 8197175, 9722633, 16338413, 15932882, 17289582, 17912758, 21466675, 21875596, 23580445, 24036546, 24780295, 25538220, 25956741, 26085086, 26453996, 32111838, 33961781, 14706347, 26186194]; ERCC4 [DIP, HINT; PMID 22483113, 15932882, 17912758]; FANCG [SPIKE; PMID 20518486]; PLK1 [HINT, IntAct, SPIKE; PMID 19596235, 32707033, 33961781]

Intercellular roles and location: intracellular